microRNA: hsa-miR-21-5p
Species: Mus musculus
Database: miRTarBase
Content: experimentally tested microRNA to target interactions; genes are those of the organism named

Repressed targets with strong evidence (4):
- Lats1 (large tumor suppressor): Luciferase reporter assay, Western blot (site TACTCAGCACATCTTATATAAGCTGATA , AAATTTCCTCTGATACTATAAGCTTTTT ); PMID 28075055
- Pten (phosphatase and tensin homolog): Microarray, qRT-PCR, Western blot; PMID 20827319
- Reck (reversion-inducing-cysteine-rich protein with kazal motifs): Microarray, qRT-PCR, Western blot; PMID 20827319
- Smad7 (SMAD family member 7): Luciferase reporter assay (site AUAAGCU); PMID 25642768
